An enzyme

## Reaction
- (1) inosine 5'-triphosphate + H2O = inosine 5'-diphosphate + phosphate
- (2) xanthosine 5'-triphosphate + H2O = xanthosine 5'-diphosphate + phosphate

## Reactions in KEGG
- ITP + H2O <=> IDP + Orthophosphate (R00719)
- XTP + H2O <=> XDP + Orthophosphate (R12589)

## Substrates
- inosine 5'-triphosphate; H2O; xanthosine 5'-triphosphate

## Products
- inosine 5'-diphosphate; phosphate; xanthosine 5'-diphosphate

## Pathways
- Purine metabolism (map00230)
- Metabolic pathways (map01100)

The enzyme described above: inosine/xanthosine triphosphatase
EC 3.6.1.73
Class: Hydrolases > Acting on acid anhydrides > In phosphorus-containing anhydrides
Systematic name: inosine/xanthosine 5'-triphosphate phosphohydrolase
Also called: yjjX (gene name)

## Comment
- The enzyme, characterized from the bacterium Escherichia coli, preferentially hydrolyses inosine triphosphate and xanthosine triphosphate, which are formed by oxidative deamination damage. By hydrolysing these damaged nucleotides, the enzyme prevents their incorporation into RNA.

## Orthologs
- inosine/xanthosine triphosphatase (yjjX, K01529): E. coli yjjX

## History
- EC 3.6.1.73 created 2020

## References
- Zheng J et al. Identification of an ITPase/XTPase in Escherichia coli by structural and biochemical analysis. Structure 13:1511-20 (2005) PMID:16216582
